acetic anhydride
Homo sapiens, Comparative Toxicogenomics Database, MeSH C031800

Interactions in context:
- [Sodium Acetate co-treated with acetic anhydride] results in increased acetylation of APOB protein (PMID 11304478)
- [acetic anhydride results in increased acetylation of Hyaluronic Acid metabolite] which results in increased secretion of CXCL8 protein (PMID 25053413)
- [acetic anhydride results in increased acetylation of Hyaluronic Acid metabolite] which results in increased secretion of IL1B protein (PMID 25053413)
- [acetic anhydride results in increased acetylation of Hyaluronic Acid metabolite] which results in increased secretion of IL6 protein (PMID 25053413)
- [acetic anhydride results in increased acetylation of Hyaluronic Acid metabolite] which results in increased secretion of TNF protein (PMID 25053413)
